malonate(2-) (Homo sapiens): relations recorded in HumanCyc
These relations were computed from reaction records, so a cited paper may support only one of the underlying steps.

malonate(2-) is used to produce adenosine 5'-monophosphate(2-); malonyl-CoA(5-).
malonate(2-) reacts with coenzyme A(4-).